Participants:
- L-serine [L-serine zwitterion]: CHEBI:33384; formula C3H7NO3, charge 0; SMILES [NH3+][C@@H](CO)C(=O)[O-]
- ATP [ATP(4−)]: CHEBI:30616; formula C10H12N5O13P3, charge -4; SMILES Nc1ncnc2c1ncn2[C@@H]1O[C@H](COP(=O)([O-])OP(=O)([O-])OP(=O)([O-])[O-])[C@@H](O)[C@H]1O
- L-seryl-5'-AMP [L-seryl-AMP(1−)]: CHEBI:61231; formula C13H18N6O9P, charge -1; SMILES Nc1ncnc2c1ncn2[C@@H]1O[C@H](COP(=O)([O-])OC(=O)[C@@H](N)CO)[C@@H](O)[C@H]1O
- diphosphate [diphosphate(3−)]: CHEBI:33019; formula HO7P2, charge -3; SMILES O=P([O-])([O-])OP(=O)([O-])O
Reaction SMILES (left to right): [NH3+][C@@H](CO)C(=O)[O-].NC1=NC=NC2=C1N=CN2[C@@H]1O[C@H](COP(=O)([O-])OP(=O)([O-])OP(=O)([O-])[O-])[C@@H](O)[C@H]1O>>NC1=NC=NC2=C1N=CN2[C@@H]1O[C@H](COP(=O)([O-])OC(=O)[C@@H](N)CO)[C@@H](O)[C@H]1O.O=P([O-])([O-])OP(=O)([O-])O
Status: approved, chemically balanced.

Literature: PMID:24975514, PMID:1338974

These participants make up RHEA:28570: L-serine + ATP = L-seryl-5'-AMP + diphosphate
Cross-references: EcoCyc ENTF-RXN; MetaCyc ENTF-RXN; KEGG R12779
Comment: RHEA:28570 part of RHEA:61704
